alpha-[3-(Nitrosoamino)propyl]-3-pyridinemethanol
KEGG compound C19581

Properties
* Formula: C9H13N3O2
* Exact mass: 195.1008
* Mol weight: 195.22

Reactions
* alpha-[3-[(Hydroxymethyl)nitrosoamino]propyl]-3-pyridinemethanol <=> alpha-[3-(Nitrosoamino)propyl]-3-pyridinemethanol + Formaldehyde (R09432)
* alpha-[3-(Nitrosoamino)propyl]-3-pyridinemethanol + H2O <=> 1-(3-Pyridinyl)-1,4-butanediol + Nitrogen + H2O (R09436)

Pathways
* Metabolism of xenobiotics by cytochrome P450 (map00980)
* Chemical carcinogenesis - DNA adducts (map05204)

Networks
* DNA adduct formation (cancer) (nt06250)

Cross-references
* PubChem: 124490253
* ChEBI: 82575
